One subsystem of Kim2021 - Development of a Genome-Scale Metabolic Model and Phenome Analysis of the Probiotic Escherichia coli Strain Nissle 1917 (BioModels BIOMD0000001062), a genome-scale metabolic model of Escherichia coli: 25 reactions and 32 genes.
The model assigns no subsystems; reactions are grouped by the KEGG pathway of their KEGG reaction, so a group may be only a fragment of its pathway.

reaction | equation | compartment | EC | gene rule | PMID
Formyltetrahydrofolate deformylase | 10-Formyltetrahydrofolate + H2O => 5,6,7,8-Tetrahydrofolate + Formate + H+ | cytosol | 3.5.1.10 | purU | -
Glycine Cleavage System | Glycine + NAD+ + 5,6,7,8-Tetrahydrofolate => CO2 + 5,10-Methylenetetrahydrofolate + NADH + Ammonium | cytosol | 1.4.4.2, 1.8.1.4, 2.1.2.10 | gcvH and gcvP and lpd and gcvT | -
Glycine hydroxymethyltransferase, reversible | L-Serine + 5,6,7,8-Tetrahydrofolate <=> Glycine + H2O + 5,10-Methylenetetrahydrofolate | cytosol | 2.1.2.1 | glyA | -
L(+)-tartrate dehydratase | L-tartrate => H2O + Oxaloacetate | cytosol | 4.2.1.32 | ttdB and ttdA | - Closed in the default model.
Citrate synthase | Acetyl-CoA + Oxaloacetate + H2O => Citrate + CoA + H+ | cytosol | 2.3.3.16, 2.3.3.1, 2.3.3.3 | gltA | -
Aconitase (half-reaction A, Citrate hydro-lyase) | Citrate <=> Cis-Aconitate + H2O | cytosol | 4.2.1.3 | acnB or acnA | -
Aconitase (half-reaction B, Isocitrate hydro-lyase) | Cis-Aconitate + H2O <=> Isocitrate | cytosol | 4.2.1.3 | acnB or acnA | -
Isocitrate lyase | Isocitrate => Glyoxylate + Succinate | cytosol | 4.1.3.1 | aceA | -
Glyoxalate carboligase | 2 Glyoxylate + H+ => 2-Hydroxy-3-oxopropanoate + CO2 | cytosol | 4.1.1.47 | gcl | -
Tartronate semialdehyde reductase | 2-Hydroxy-3-oxopropanoate + H+ + NADH <=> (R)-Glycerate + NAD+ | cytosol | 1.1.1.60 | glxR or garR | -
Glycerate kinase | ATP + (R)-Glycerate => 3-Phospho-D-glycerate + ADP + H+ | cytosol | 2.7.1.31 | glxK | -
Hydroxypyruvate isomerase | Hydroxypyruvate <=> 2-Hydroxy-3-oxopropanoate | cytosol | 5.3.1.22 | hyi | -
Glycolate dehydrogenase (NAD) | Glyoxylate + H+ + NADH => Glycolate + NAD+ | cytosol | 1.1.1.79, 1.1.1.26, 1.1.1.29 | ghrB or ghrA | -
Malate synthase | Acetyl-CoA + Glyoxylate + H2O => CoA + H+ + L-Malate | cytosol | 2.3.3.9 | aceB or glcB | -
Malate dehydrogenase | L-Malate + NAD+ <=> H+ + NADH + Oxaloacetate | cytosol | 1.1.1.37, 1.1.1.299 | mdh | -
Glycolate dehydrogenase (NADP) | Glyoxylate + H+ + NADPH => Glycolate + NADP+ | cytosol | 1.1.1.79 | ghrA or ghrB | -
Phosphoglycolate phosphatase | 2-Phosphoglycolate + H2O => Glycolate + Phosphate | cytosol | 3.1.3.18 | gph | -
Hydroxypyruvate reductase (NADPH) | Hydroxypyruvate + H+ + NADPH => (R)-Glycerate + NADP+ | cytosol | 1.1.1.79, 1.1.1.81 | ghrA or ghrB | -
Hydroxypyruvate reductase (NADH) | H+ + Hydroxypyruvate + NADH => (R)-Glycerate + NAD+ | cytosol | 1.1.1.26, 1.1.1.29, 1.1.1.81 | ghrA or ghrB | -
Catalase | 2 Hydrogen peroxide => 2 H2O + O2 | cytosol | 1.11.1.21, 1.11.1.6 | katE or katG | -
Glutamine synthetase | ATP + L-Glutamate + Ammonium => ADP + L-Glutamine + H+ + Phosphate | cytosol | 6.3.1.2 | glnA | -
Acetyl-CoA C-acetyltransferase | 2 Acetyl-CoA <=> Acetoacetyl-CoA + CoA | cytosol | 2.3.1.9 | atoB or fadI or fadA | -
Glycolaldehyde dehydrogenase | Glycolaldehyde + H2O + NAD+ => Glycolate + 2 H+ + NADH | cytosol | 1.2.1.21 | aldA | -
Oxalyl-CoA decarboxylase | Oxalyl-CoA + H+ => Formyl-CoA(4-) + CO2 | cytosol | 4.1.1.8 | oxc | -
Methylmalonyl-CoA mutase | Succinyl-CoA => (R)-Methylmalonyl-CoA | cytosol | 5.4.99.2 | scpA | -

Genes: gltA, purU, mdh, gcl, ttdB, ttdA, aceA, gcvH, gcvP, lpd, gcvT, glyA, gph, ghrB, ghrA, aceB, glcB, katE, katG, glxR, garR, glnA, atoB, fadI, fadA, aldA, hyi, glxK, acnB, acnA, oxc, scpA

Subsystem: Glyoxylate and dicarboxylate metabolism